Text mining of the figure suggests these Homo sapiens genes: OSM, IFNG, TSLP, EPO, TPO, JAK2, JAK1, JAK3, TYK2

Caption: The JAK/STAT signaling pathway
Paper: JAK-STAT pathway-associated skin diseases: a refined functional framework for inflammatory skin diseases. Bingrun Li, et al. Front Immunol. 2026 Jun 18;17(NA). PMC13322818, F1
Pathway figure: JAK-STAT pathway-associated skin diseases: a refined functional framework for inflammatory skin diseases
